Cholesterol sulfate
KEGG compound C18043
Also called: Cholest-5-en-3beta-ol sulfate

## Properties
- Formula: C27H46O4S
- Exact mass: 466.3117
- Mol weight: 466.72

## Reactions
- Cholesterol + Sulfate <=> Cholesterol sulfate + H2O (R08941, EC 3.1.6.2)
- Cholesterol + 3'-Phosphoadenylyl sulfate <=> Cholesterol sulfate + Adenosine 3',5'-bisphosphate (R08977, EC 2.8.2.14, 2.8.2.2)

## Pathways
- Steroid hormone biosynthesis (map00140)
- Metabolic pathways (map01100)

## Classification
- Lipids > ST  Sterol lipids > ST05 Steroid conjugates > ST0502 Sulfates

## Cross-references
- CAS: 1256-86-6
- PubChem: 96024263
- LIPIDMAPS: LMST05020016
- PDB-CCD: C3S[PDBj]
- NIKKAJI: J324.075D
